# O1a-O2b:*-P1b:C1y-C1y; O1a-O2b:*-P1b:C1y-C1y
KEGG reaction class RC01938 (atom-type changes at the reaction centre, the different atoms and the matched atoms)

Substrate-product pairs:
- D-myo-Inositol 1,4,5-trisphosphate / 1D-myo-Inositol 1,3,4,5,6-pentakisphosphate
- 1-Phosphatidyl-1D-myo-inositol 3-phosphate / Phosphatidylinositol-3,4,5-trisphosphate

Reactions:
- 1-Phosphatidyl-1D-myo-inositol 3-phosphate + 2 ATP <=> Phosphatidylinositol-3,4,5-trisphosphate + 2 ADP (R04504)
- 2 ATP + D-myo-Inositol 1,4,5-trisphosphate <=> 2 ADP + 1D-myo-Inositol 1,3,4,5,6-pentakisphosphate (R10065)

Pathways:
- Inositol phosphate metabolism (rn00562)

Orthologs:
- inositol-polyphosphate multikinase [EC:2.7.1.140 2.7.1.151] (K00915)
